Pathway figure: Nuclear receptors modulate inflammasomes in the pathophysiology and treatment of major depressive disorder
Paper: Nuclear receptors modulate inflammasomes in the pathophysiology and treatment of major depressive disorder. Han Wang, et al. World J Psychiatry. 2021 Dec 19;11(12):1191-1205. PMC8717028, F1
Text mining of the figure suggests these Homo sapiens genes: AHR, PPARG, GSDMD, IL1B
Text mining of the figure suggests these Mus musculus genes: Ahr, Pparg, Gsdmd

Caption: Inflammasome activation in the pathophysiology of major depressive disorder - roles of the nuclear receptors. NLRP3 inflammasome activation, which includes canonical and noncanonical activation pathways, is induced by a number of pathogen-associated molecular patterns and danger signaling molecules patterns. The canonical activation pathway involves stimulation-mediated activation signals such as ion fluxes, lysosomal rupture, mitochondrial dysfunction, and so on. Mitochondrial dysfunction leads to the production of mitochondrial reactive oxygen species, damaged mitochondrial DNA, and calcium release from the mitochondria, and all these changes facilitate the assembly of inflammasomes. Activation of the inflammasome causes caspase-1 activation, leading to the maturation and release of interleukin (IL)-1/IL-18 and pyroptosis. In addition, caspase-1 modulates the membrane stability of alpha-amino-3-hydroxy-5-methyl-4-isoxazolepropionic acid (AMPA) receptors, which leads to the down-regulation of AMPA receptors at the synapses. Nuclear receptors inhibit the assembly of NLRP3 inflammasome, which will finally protect the excitatory AMPA receptor synaptic activity and contribute to the antidepressant mechanism of the nuclear receptor activators. ROS: Reactive oxygen species; PAMPS: Pathogen-associated molecular patterns; DAMPS: Danger associated molecular patterns; GSDMD: Gasdermin D; AMPAR: alpha-amino-3-hydroxy-5-methyl-4-isoxazolepropionic acid receptor; IL: Interleukin; NRs: Nuclear receptors; GR: Glucocorticoid receptor; ER: Estrogen receptor; AHR: Aryl hydrocarbon receptor; PPAR: Peroxisome proliferator-activated receptor; ATP: Adenosine triphosphate.
